NF1 mutation-induced, neuronal hyperexcitability-regulated low-grade tumor growth
Neuronal hyperexcitability drives central and peripheral nervous system tumor progression in models of neurofibromatosis-1. Corina Anastasaki, et al. Nat Commun. 2022;13:2785. PMC9120229, F8

A Tumor-associated NF1-mutant sensory neurons have increased baseline neuron excitability and deregulated HCN channel function, leading to elevated COL1A2 secretion. COL1A2, in turn, increases NF1−/− Schwann cell proliferation to stimulate pNF growth. B Tumor-associated NF1-mutant retinal ganglion cell (RGC) activity is governed by two distinct mechanisms. First, visual experience (light)-induced activity enhances RGC production of soluble-Nlgn3 (s-Nlgn3), which drives OPG initiation and cell growth. Second, tumor-associated NF1-mutant RGCs have increased intrinsic baseline neuronal hyperexcitability, which is controlled by HCN channel function. Increased baseline HCN channel-regulated RGC excitability triggers increased midkine production to induce a T-cell (Ccl4) and microglial (Ccl5) signaling cascade that governs OPG progression and growth. PNS, peripheral nervous system, CNS, central nervous system, pNF, plexiform neurofibroma, OPG, optic pathway glioma. Small elements of this schematic were designed on BioRender.com. Source data are provided as a Source Data file.
